Organism: Thermus thermophilus (strain ATCC BAA-163 / DSM 7039 / HB27)

Sub-pathway: D-ribose 5-phosphate from D-ribulose 5-phosphate (non-oxidative stage)
Step 1 of 1: Ribose-5-phosphate isomerase A, gene rpiA (TT_C0932), UniProt Q72J47, EC 5.3.1.6
  aldehydo-D-ribose 5-phosphate = D-ribulose 5-phosphate [RHEA:14657]
  Function: Involved in the first step of the non-oxidative branch of the pentose phosphate pathway. It catalyzes the reversible conversion of ribose-5-phosphate to ribulose 5-phosphate. Can also act on D-ribose-5-diphosphate and D-ribose-5-triphosphate as substrate.
  Evidence for the pathway: by sequence model

Sub-pathway: D-glyceraldehyde 3-phosphate and beta-D-fructose 6-phosphate from D-ribose 5-phosphate and D-xylulose 5-phosphate (non-oxidative stage)
Step 2 of 3: Transaldolase, gene tal (TT_C0701), UniProt Q72JR7, EC 2.2.1.2
  D-sedoheptulose 7-phosphate + D-glyceraldehyde 3-phosphate = D-erythrose 4-phosphate + beta-D-fructose 6-phosphate [RHEA:17053]
  Location: Cytoplasm
  Evidence for the pathway: by sequence model

Pathway: pentose phosphate pathway (carbohydrate degradation) in Thermus thermophilus (strain ATCC BAA-163 / DSM 7039 / HB27).
